Organism: Homo sapiens
Type: enzyme
EC: 2.5.1.18, 1.11.1.12
Location: Cytoplasm
General function: Involved in glutathione transferase activity
Specific function: Conjugation of reduced glutathione to a wide number of exogenous and endogenous hydrophobic electrophiles.
Domains: GST_C (PF00043), GST_N (PF02798)

Reactions
RX+Glutathione = HX+R-S-glutathione (experimental data)
RX+Glutathione = Halide + R-S-Glutathione (experimental data; R03522)
Naphthalene epoxide + Glutathione = (1R)-Hydroxy-(2R)-glutathionyl-1,2-dihydronaphthalene (experimental data; R07002)
(1S,2R)-Naphthalene 1,2-oxide + Glutathione = (1R)-Glutathionyl-(2R)-hydroxy-1,2-dihydronaphthalene (experimental data; R07003)
(1S,2R)-Naphthalene 1,2-oxide + Glutathione = (1S)-Hydroxy-(2S)-glutathionyl-1,2-dihydronaphthalene (experimental data; R07004)
1-Nitronaphthalene-7,8-oxide + Glutathione = 1-Nitro-7-hydroxy-8-glutathionyl-7,8-dihydronaphthalene (experimental data; R07023)
1-Nitronaphthalene-7,8-oxide + Glutathione = 1-Nitro-7-glutathionyl-8-hydroxy-7,8-dihydronaphthalene (experimental data; R07024)
1-Nitronaphthalene-5,6-oxide + Glutathione = 1-Nitro-5-hydroxy-6-glutathionyl-5,6-dihydronaphthalene (experimental data; R07025)
1-Nitronaphthalene-5,6-oxide + Glutathione = 1-Nitro-5-glutathionyl-6-hydroxy-5,6-dihydronaphthalene (experimental data; R07026)
Bromobenzene-3,4-oxide + Glutathione = 3,4-Dihydro-3-hydroxy-4-S-glutathionyl bromobenzene (experimental data; R07069)
Bromobenzene-2,3-oxide + Glutathione = 2,3-Dihydro-2-S-glutathionyl-3-hydroxy bromobenzene (experimental data; R07070)
Benzo[a]pyrene-4,5-oxide + Glutathione = 4,5-Dihydro-4-hydroxy-5-S-glutathionyl-benzo[a]pyrene (experimental data; R07083)
reaction R07084 (experimental data)
2,2-Dichloroacetaldehyde + Glutathione = S-(2,2-Dichloro-1-hydroxy)ethyl glutathione (experimental data; R07091)
reaction R07092 (experimental data)
reaction R07093 (experimental data)
reaction R07094 (experimental data)
reaction R07100 (experimental data)
reaction R07113 (experimental data)
reaction R07116 (experimental data)
reaction R08280 (experimental data)
2,3-Epoxyaflatoxin B1 + Glutathione = Aflatoxin B1exo-8,9-epoxide-GSH (experimental data; R09409)

Pathways
Chemical carcinogenesis - DNA adducts (map05204); Drug metabolism - cytochrome P450 (map00982); Glutathione metabolism (map00480); Metabolism of xenobiotics by cytochrome P450 (map00980)

Associated metabolites
Glutathione (PMID 17317527, 17321661, 17338280, 17338281, 17401685, 15822171, 1782341); Sulfate; Water; Hydrochloric acid; alpha-Tocopherol (PMID 20153624); Chloroquine (PMID 11752352); Clofibrate (PMID 3707598, 6477642); Ethacrynic acid (PMID 15999103, 8329448, 8950226, 9463521, 9776312); Busulfan (PMID 18194479); Naphthalene epoxide; (1R)-Hydroxy-(2R)-glutathionyl-1,2-dihydronaphthalene; (1S,2R)-Naphthalene 1,2-oxide; (1R)-Glutathionyl-(2R)-hydroxy-1,2-dihydronaphthalene; (1S)-Hydroxy-(2S)-glutathionyl-1,2-dihydronaphthalene; 1-Nitronaphthalene-7,8-oxide; 1-Nitro-7-hydroxy-8-glutathionyl-7,8-dihydronaphthalene; 1-Nitro-7-glutathionyl-8-hydroxy-7,8-dihydronaphthalene; 1-Nitronaphthalene-5,6-oxide; 1-Nitro-5-hydroxy-6-glutathionyl-5,6-dihydronaphthalene; 1-Nitro-5-glutathionyl-6-hydroxy-5,6-dihydronaphthalene; Bromobenzene-3,4-oxide; 3,4-Dihydro-3-hydroxy-4-S-glutathionyl bromobenzene; Bromobenzene-2,3-oxide; 2,3-Dihydro-2-S-glutathionyl-3-hydroxy bromobenzene; Benzo[a]pyrene-4,5-oxide; 4,5-Dihydro-4-hydroxy-5-S-glutathionyl-benzo[a]pyrene; Benzo[a]pyrene-7,8-diol; 7,8-Dihydro-7-hydroxy-8-S-glutathionyl-benzo[a]pyrene; 2,2-Dichloroacetaldehyde; S-(2,2-Dichloro-1-hydroxy)ethyl glutathione; 1,1-Dichloroethylene epoxide; 2-(S-Glutathionyl)acetyl chloride; Chloroacetyl chloride; S-(2-Chloroacetyl)glutathione; 2-(S-Glutathionyl)acetyl glutathione; Trichloroethylene; S-(1,2-Dichlorovinyl)glutathione; 1,2-Dibromoethane; Hydrogen Ion; Glutathione episulfonium ion; Bromide; 2-Bromoacetaldehyde; S-(Formylmethyl)glutathione; Aldophosphamide; 4-Glutathionyl cyclophosphamide; 2,3-Epoxyaflatoxin B1; Aflatoxin B1exo-8,9-epoxide-GSH

Gene Ontology
Biological process: xenobiotic metabolic process; glutathione metabolic process
Cellular component: cytosol
Function: glutathione transferase activity; catalytic activity; transferase activity; transferase activity, transferring alkyl or aryl (other than methyl) groups
Molecular function: glutathione transferase activity
Process: metabolic process

References
PMID 14574404, PMID 15489334, PMID 3036131, PMID 8431482, PMID 2604726, PMID 1329668, PMID 1497629, PMID 7892174, PMID 11668220

Protein: Glutathione S-transferase A2 (gene GSTA2, UniProt P09210, HMDBP00824, locus 6p12.1); also called GST HA subunit 2, GST class-alpha member 2, GST-gamma, GSTA2-2, GTH2